UMP biosynthesis via de novo pathway in Mycobacterium tuberculosis (strain ATCC 25177 / H37Ra)

Class: Pyrimidine metabolism

Sub-pathway: (S)-dihydroorotate from bicarbonate
Step 2 of 3: Aspartate carbamoyltransferase catalytic subunit, gene pyrB (MRA_1389), UniProt A5U282, EC 2.1.3.2
  carbamoyl phosphate + L-aspartate = N-carbamoyl-L-aspartate + phosphate + H(+) [RHEA:20013]
  Function: Catalyzes the condensation of carbamoyl phosphate and aspartate to form carbamoyl aspartate and inorganic phosphate, the committed step in the de novo pyrimidine nucleotide biosynthesis pathway.
  Evidence for the pathway: by sequence model

Sub-pathway: orotate from (S)-dihydroorotate (quinone route)
Step 1 of 1: Dihydroorotate dehydrogenase (quinone), gene pyrD (MRA_2153), UniProt A5U4G5, EC 1.3.5.2
  (S)-dihydroorotate + a quinone = orotate + a quinol [RHEA:30187]
  Cofactors: FMN
  Location: Cell membrane; Peripheral membrane protein
  Evidence for the pathway: by sequence model

Sub-pathway: UMP from orotate
Step 1 of 2: Orotate phosphoribosyltransferase, gene pyrE (MRA_0390), UniProt A5TZA9, EC 2.4.2.10
  orotidine 5'-phosphate + diphosphate = orotate + 5-phospho-alpha-D-ribose 1-diphosphate [RHEA:10380]
  Cofactors: Mg(2+)
  Evidence for the pathway: by sequence model
Step 2 of 2: Orotidine 5'-phosphate decarboxylase, gene pyrF (MRA_1394), UniProt A5U287, EC 4.1.1.23
  orotidine 5'-phosphate + H(+) = UMP + CO2 [RHEA:11596]
  Evidence for the pathway: by sequence model
